Organism: Homo sapiens
Source: CORUM
Cell line: in vitro
Purification: gst pull down
Reference: PMID 12039952

Subunits (2):
- PRMT2 (protein arginine methyltransferase 2): Protein arginine N-methyltransferase 2
- THRB (thyroid hormone receptor beta): Thyroid hormone receptor beta

Complex: PRMT2-THRB complex
The presence of the ligand liothyronine (T3) does not significantly affect the interaction between PRMT2 and thyroid hormone receptor beta (THRB).
Functions: nucleus
